Candidate Homo sapiens genes, from OCR of the figure and alias matching: KIF7, SUFU, SMO, HHIP, EVC2, EFCAB7, EVC, IQCE, CCND1
Candidate Mus musculus genes, from OCR of the figure and alias matching: Kif7, Sufu, Smo, Hhip, Evc2, Efcab7, Evc, Iqce, Gli1, Ccnd1

Caption: Inactivating mutations in PTCH or binding of Hh ligands to PTCH de-represses SMO thereby allowing its translocation onto the tip of the primary cilium leading to transcriptional activation of Gli1/2. Multiple ciliary proteins are involved in processing Hh signal transduction. Ciliary EVC/EVC2 forms a complex with SMO that in turn is tethered by a complex of EFCAB7 and IQCE anchoring the EVC-EVC2 complex in a signaling microdomain at the base of the primary cilium. Activation and nuclear translocation of Gli1/2 involves dissociation of Gli1/2 from its endogenous inhibitor, SuFu. Kif7 cooperates with SuFu in catalyzing dissociation of the Sufu-Gli2 complex. Inhibition of Hh binding to Ptch by robotnikinin or blocking of SMO activation by small molecules such as cyclopamine, itraconazole, vismodegib, LDE225, etc. inhibits Hh signaling and tumor growth. While ATO blocks translocation of Gli2 to the tip of cilia, GANT61 and GANT 58 inhibit Gli1/2 transcriptional activities. GliA, Gli activator.
Paper: Sonic Hedgehog Signaling in Basal Cell Nevus Syndrome. Mohammad Athar, et al. Cancer Res. ;74(18):4967-4975. PMC4167483, F1
Pathway figure: Sonic Hedgehog Signaling in Basal Cell Nevus Syndrome
